EC 3.4.24.80: membrane-type matrix metalloproteinase-1 (BRENDA) (part 2 of 11)
Reaction: endopeptidase activity. Activates progelatinase A by cleavage of the propeptide at Asn37-/-Leu. Other bonds hydrolysed include Gly35-/-Ile in the propeptide of collagenase 3, and Asn341-/-Phe, Asp441-/-Leu and Gln354-/-Thr in the aggrecan interglobular domain

Natural substrates and products:
- MT1-MMP activates MMP-2; Rattus norvegicus [Schram 2008]
- MT1-MMP is increased in myocardial ischemia and reperfusion, and contributes to myocardial dysfunction, upstream induction mechanism by release of endothelin and protein kinase C activation, microdialysis analysis, overview; Sus scrofa [Deschamps 2008]
- MT1-MMP on cell surface rapidly turns over by auto-degradation or clathrin-dependent internalization. MT1-MMP inactivated by TIMP-2 avoids auto-degradation, and accumulates on the cell surface, overview. Tetraspanins are attracting attention as binding proteins of MT1-MMP, which regulate subcellular localization and compartmentalization of MT1-MMP and consequent MT1-MMP activities; Mus musculus, Homo sapiens [Sato 2010]
- breakdown of extracellular matrix; Homo sapiens [Roderfeld 2000, Shofuda 2001]
- central role in tumor cell invasion; Homo sapiens [Annabi 2001, Seiki 2003]
- degrades components of tissue barriers, regulates cell-extracellular matrix interaction by processing cell adhesion molecules such as CD44 and integrin alpha v chain; Homo sapiens [Seiki 2003]
- enzyme activates gelatinase; Homo sapiens [Lohi 1996]
- enzyme regulation, transcription factor EGR1 is involved, overview; Homo sapiens [Barbolina 2007]
- healing process; Mus musculus [Seiki 2003]
- in vivo growth of FaDu cells co-injected with murine fibroblasts is increased, while their progression is reduced in MT1-MMP-deficient fibroblasts, overview; Mus musculus [Zhang 2006]
- interaction analysis of MMP14 with proteins in HeLa cells identified by inactive catalytic domain capture yeast 2-hybrid analysis, overview. Detection of CCN5 as a MMP14 substrate by yeast 2-hybrid screening; Homo sapiens [Butler 2017]
- involved in cell migration; Homo sapiens [Endo 2003, Galvez 2001, Seiki 2003, Uekita 2001]
- key protease in tumor cell invasion; Homo sapiens [Rozanov 2003]
- membrane type 1 matrix metalloproteinase activates progelatinase A, a type IV collagenase, on the cell surface of tumors. Membrane type 1-matrix metalloproteinase may play an important role in the invasive growth and spread of breast cancer cells by specifically activating pro-MMP-2 to cleave the connective-tissue barrier; Homo sapiens [Li 1998]
- membrane-type MMPs are membrane spanning binding sites that play an important role in the cell surface activation of MMPs such as MMP-2; Homo sapiens [Kaner 2009]
- overview of MT1-MMP-associating proteins by localization and MT1-MMP-associating membrane proteins by function. Some proteins, such as MT1-SP, EGFR, 5T4, DCP, and CD36L1, preferentially precipitate pro-MT1-MMP, other proteins, e.g. GA733-1, HAI-1, HAI-2, TF, THBD, and CD9, precipitate preferentially the active form of MT1-MMP indicating that these proteins may form a complex on the cell surface; Homo sapiens [Niiya 2009]
- remodeling of the extracellular matrix; Homo sapiens [Bini 1999]
- role in extracellular matrix remodelling under physiological and pathological conditions; Homo sapiens [Jiang 2001]
- the enzyme does not degrade fibroblast growth factor-2 or fibroblast growth factor receptor-2; Homo sapiens [Tassone 2015]
- the enzyme regulates extracellular matrix remodeling and is capable of cleaving a wide variety of transmembrane proteins. The enzymatic activity of MT1-MMP is regulated by endogenous inhibitors, TIMP, the tissue inhibitor of metalloproteinases; Homo sapiens [Lee 2003]
- CCN3 + H2O -> ?; Homo sapiens [Butler 2017]
- CCN5 + H2O -> ? (UniProt ID O76076, CCN5 lacks the CTCK domain); Homo sapiens [Butler 2017]
- CD44 + H2O -> ?; Homo sapiens [Guo 2012]
- Collagen + H2O -> ?; Homo sapiens, Danio rerio [Cuffaro 2019, Pahwa 2019, de Vos 2018]
- collagen I + H2O -> ?; Homo sapiens [Majkowska 2017]
- collagen I + H2O -> ? (degradation); Mus musculus, Homo sapiens [Zhang 2006, Barbolina 2007]
- fibroblast growth factor receptor-1 + H2O -> ?; Homo sapiens [Tassone 2015]
- fibroblast growth factor receptor-4 + H2O -> ?; Homo sapiens [Tassone 2015]
- Fibronectin + H2O -> ?; Homo sapiens [Guo 2012]
- Gelatin + H2O -> ?; Homo sapiens, Danio rerio [Li 2019, de Vos 2018, Majkowska 2017]
- growth differentiation factor-1 + H2O -> ?; Homo sapiens [Guo 2012]
- hepatocyte growth factor activator inhibitor-1 + H2O -> ?; Homo sapiens [Guo 2012]
- hepatocyte growth factor activator inhibitor-1 + H2O -> ? (the 66 kDa protein is cleaved to 58, 42, and 16 kDa fragments); Homo sapiens [Domoto 2012]
- kidney injury molecule-1 + H2O -> ? (the enzyme cleaves and sheds the substrate's ectodomain); Homo sapiens [Guo 2012]
- Laminin + H2O -> ?; Rattus norvegicus [Nishihara 2015]
- Laminin-1 + H2O -> ?; Homo sapiens [Guo 2012]
- laminin-5 + H2O -> ?; Homo sapiens [Guo 2012]
- neuronal glial antigen 2 + H2O -> ? (three (210, 160, and 51-52 kDa) major cleavage products are formed); Rattus norvegicus [Nishihara 2015]
- Notch1 + H2O -> ?; Homo sapiens [Ma 2014]
- pro-MMP-2 + H2O -> ? (MT-MMP1 activates MMP-2, EC 3.4.24.24); Homo sapiens [Itoh 2001]
- pro-MMP-2 + H2O -> mature MMP-12 + MMP-2 pro-peptide (activation of MMP-2); Homo sapiens [Kaner 2009]
- pro-MMP-2 + H2O -> MMP-2 + MMP-2 propeptide; Homo sapiens, Rattus norvegicus, Mus musculus [Chiu 2009, Nguyen 2011, Guo 2012, Birukawa 2014, Nishihara 2015, Gaublomme 2014, Assent 2015]
- pro-MMP-2 + H2O -> MMP-2 + MMP-2 propeptide (MMP14 is essential for proMMP-2 activation: pro-MMP-2 activation by MMP14/TIMP complex is realized in an environment of low TIMP concentration); Homo sapiens [Crispi 2009]
- pro-MMP-2 + H2O -> MMP-2 + MMP-2 propeptide (the TIMP-2-dependent pathway of MMP-2 activation involves tissue inhibitor of MMP (TIMP)-2 as a bridging molecule between MT1-MMP and pro-MMP-2. Thus, net activity of MT1-MMP and MMP-2 is regulated in a complex manner depending on TIMP-2 concentration. For the TIMP-2-independent pathway, claudin recruits MT-MMP and MMP-2 at a tight junction to achieve elevated focal concentrations, and consequently enhances activation of pro-MMP-2. Pro-MMP-2 associates with TIMP-2-deficient cells through the hemopexin domain, and is processed by MT2-MMP); Mus musculus [Sato 2010]
- pro-MMP-2 + H2O -> MMP-2 + MMP-2 propeptide (the TIMP-2-dependent pathway of MMP-2 activation involves tissue inhibitor of MMP-2 as a bridging molecule between MT1-MMP and pro-MMP-2. Thus, net activity of MT1-MMP and MMP-2 is regulated in a complex manner depending on TIMP-2 concentration. For the TIMP-2-independent pathway, claudin recruits MT-MMP and MMP-2 at a tight junction to achieve elevated focal concentrations, and consequently enhances activation of pro-MMP-2. Pro-MMP-2 associates with TIMP-2-deficient cells through the hemopexin domain, and is processed by MT2-MMP); Homo sapiens [Sato 2010]
- pro-MMP-2 + H2O -> MMP-2 + propeptide; Homo sapiens [Woskowicz 2013]
- proMMP-2 + H2O -> MMP-2 + MMP-2 pro-peptide; Homo sapiens, Mus musculus [Cuffaro 2019, Majkowska 2017, Sakr 2018, Butler 2017]
- proMMP-2 + H2O -> MMP-2 + MMP-2 pro-peptide (activation); Mus musculus [Ikonomidis 2017]
- proMMP-2 + H2O -> MMP-2 + pro-peptide; Homo sapiens [Pahwa 2019, de Vos 2018]
- stromal cell-derived factor 1 + H2O -> ?; Homo sapiens [Guo 2012]
- syndecan-1 + H2O -> ?; Homo sapiens [Guo 2012]
- transforming growth factor-beta + H2O -> ?; Homo sapiens [Guo 2012]
- Type I collagen + H2O -> ?; Homo sapiens [Guo 2012, Sathyamoorthy 2015, Fan 2016]
- Type I collagen + H2O -> ? (cleavage of collagen by MT1-MMP regulates cell growth and invasion in a collagen-rich environment); Homo sapiens [Niiya 2009]
- Vitronectin + H2O -> ?; Homo sapiens [Guo 2012]

Substrates and products:
- CCN = cysteine rich protein 61/connective tissue growth factor/nephroblastoma overexpressed; Homo sapiens [Butler 2017]
- MT1-MMP plays an important role in early cancer dissemination by converting epithelial cells to migratory mesenchymal-like cells; Homo sapiens [Cao 2008]
- degrades extracellular matrix compounds; Homo sapiens [Pei 1996]
- hydrolysis of triple helical substrates that, via addition of N-terminal alkyl chains, differ in their thermal stabilities, substitution of Cys(4-methoxybenzyl) for Leu in the P1' subsite is greatly favored by MMP-14, increase in substrate triple-helical thermal stability leads to the decreased ability of the enzyme to cleave such substrates; Homo sapiens [Minond 2004]
- membrane proteins were cleaved by MT1-MMP in a MMI270-sensitive manner; Homo sapiens [Niiya 2009]
- modeling of enzyme-substrate interaction; Homo sapiens [Decaneto 2015]
- pro-alpha2 integrin subunit is not a substrate; Homo sapiens [Barbolina 2008]
- rat-tail tendon type I collagen not degraded by cdMT1-MMP at 37°C; Homo sapiens [Hurst 2004]
- the enzyme performs autoproteolysis; Homo sapiens [Decaneto 2017]
- ((Gly-Pro-4-hydroxyproline)5-Gly-Pro-Lys(7-methoxycoumarin-4-yl) acetyl)-Gly-Pro-Gln-Gly-Cys(4-methoxybenzyl)-Arg-Gly-Gln-Lys(2,4-dinitrophenyl)-Gly-Val-Arg-(Gly-Pro-4-hydroxyproline)5-NH2 + H2O -> ? (triple-helical substrate fTHP-9); Homo sapiens [Cerofolini 2016]
- (7-methoxycoumarin-4-yl)-acetyl-L-Lys-Pro-Leu-Gly-Leu-Lys(N-3-(2,4-dinitrophenyl)-L-2,3-diaminopropionyl)-Ala-Arg-NH2 + H2O -> ?; Homo sapiens [Ogata 2014]
- (7-methoxycoumarin-4-yl)-acetyl-Pro-Leu-Ala-Cys(p-OmeBz)-Trp-Ala-Arg(Dpa)-NH2 + H2O -> ?; Sus scrofa [Deschamps 2008]
- (7-methoxycoumarin-4-yl)-acetyl-Pro-Leu-Gly-Leu-(3-(2,4-dinitrophenyl)-L-2,3-diaminopropionyl)-Ala-Arg-NH2 + H2O -> (7-methoxycoumarin-4-yl)-acetyl-Pro-Leu-Gly + Leu-(3-(2,4-dinitrophenyl)-L-2,3-diaminopropionyl)-Ala-Arg-NH2; Homo sapiens [Lee 2003]
- (7-methoxycoumarin-4-yl)acetyl-Arg-Pro-Lys-Pro-Tyr-Ala-Nva-Trp-Met-Lys-N-3-(2,4-dinitrophenyl)-L-2,3-diaminopropionyl-NH2 + H2O -> ?; Homo sapiens [Hurst 2004]
- (7-methoxycoumarin-4-yl)acetyl-GTQGQEARGS-dinitrophenol NH2 + H2O -> ? (substrate covering the aggrecanase cleavage site of aggrecan); Homo sapiens [Will 1996]
- (7-methoxycoumarin-4-yl)acetyl-L-Pro-Leu-Gly-Leu-(3-[2,4-dinitrophenyl]-L-2,3-diaminopropionyl)-Ala-Arg-NH2 + H2O -> ?; Rattus norvegicus [Nishihara 2015]
- (7-methoxycoumarin-4-yl)acetyl-LAQAVRSSK-dinitrophenol NH2 + H2O -> ? (quenched fluorescent substrate mimicking the cleavage site of pro tumor necrosis factor alpha); Homo sapiens [Will 1996]
- (7-methoxycoumarin-4-yl)acetyl-P-3-cyclohexylalanyl-norvalyl-HA-dinitrophenol NH2 + H2O -> ? (collagenase substrate); Homo sapiens [Will 1996]
- (7-methoxycoumarin-4-yl)acetyl-Pro-cyclohexylalanine-Gly-norvaline-His-Ala-(N-3-(2,4-dinitrophenyl)-L-2,3-diaminopropionyl)-NH2 + H2O -> ? (degradation of synthetic substrate is pH-independent); Homo sapiens [Gioia 2010]
- (7-methoxycoumarin-4-yl)acetyl-Pro-Leu-Ala-Cys(p-OMeBz)-Trp-Ala-Arg(N-3-(2,4-dinitrophenyl)-L-2,3-diaminopropionyl)-NH2 + H2O -> ?; Homo sapiens [Gioia 2010]
- (7-methoxycoumarin-4-yl)acetyl-Pro-Leu-Ala-Gln-Ala-Val-N-3-(2,4-dinitrophenyl)-L-2,3-diaminopropionyl-Arg-Ser-Ser-Arg-NH2 + H2O -> ?; Homo sapiens [Hurst 2004]
- (7-methoxycoumarin-4-yl)acetyl-Pro-Leu-Ala-Nva-N-3-(2,4-dinitrophenyl)-L-2,3-diaminopropionyl-Ala-Arg-NH2 + H2O -> ?; Homo sapiens [Hurst 2004]
- (7-methoxycoumarin-4-yl)acetyl-Pro-Leu-Gly-Leu-N-3-(2,4-dinitrophenyl)-L-2,3-diaminopropionyl-Ala-Arg-NH2 + H2O -> ?; Homo sapiens [Will 1996, Hurst 2005]
- (7-methoxycoumarin-4-yl)acetyl-Pro-Leu-Gly-Leu-N-3-(2,4-dinitrophenyl)-L-2,3-diaminopropionyl-Ala-Arg-NH2 + H2O -> ? (cdMT1-MMP is catalytically more efficient towards small peptide substrates than deltaTM-MT1-MMP and the haemopexin domain of MT1-MMP facilitates the hydrolysis of triple-helical substrates); Homo sapiens [Hurst 2004]
- (7-methoxycoumarin-4-yl)acetyl-Pro-Leu-Gly-Leu-N-3-(2,4-dinitrophenyl)-L-2,3-diaminopropionyl-Ala-Arg-NH2 + H2O -> ? (fluorescent peptide); Homo sapiens [Roderfeld 2000]
- (7-methoxycoumarin-4-yl)acetyl-Pro-Leu-Gly-Leu-N-3-(2,4-dinitrophenyl)-L-2,3-diaminopropionyl-Ala-Arg-NH2 + H2O fluorescent peptide; products: (not stated); Homo sapiens [Koo 2002]
- (7-methoxycoumarin-4-yl)acetyl-Pro-Lys-Pro-Leu-Ala-Leu-N-3-(2,4-dinitrophenyl)-L-2,3-diaminopropionyl-Ala-Arg-NH2 + H2O -> ?; Homo sapiens [Hurst 2004]
- (Gly-Pro-Hyp)5-Gly-Pro-Lys(Mca)-Gly-Pro-Gln-Gly-Cys(Mob)-Arg-Gly-Gln-Lys(Dnp)-Gly-Val-Arg-(Gly-Pro-Hyp)5-NH2 + H2O -> (Gly-Pro-Hyp)5-Gly-Pro-Lys(Mca)-Gly-Pro-Gln-Gly + Cys(Mob)-Arg-Gly-Gln-Lys(Dnp)-Gly-Val-Arg-(Gly-Pro-Hyp)5-NH2 (triple-helical substrate fTHP-9); Homo sapiens [Pahwa 2019]
- aggrecan + H2O -> ?; Homo sapiens [Arroyo 2007, Itoh 2006a]
- aggrecan + H2O -> ? (recombinant fusion protein with G332A mutation, substrate is cleaved at the aggrecanase site in its interglobular domain sequence segment, products are fragments with the following MW: 72 kDa, 66 kDA and 42 kDa); Homo sapiens [Buttner 1998]
- alpha subunit of low density lipoprotein receptor-related protein + H2O -> ?; Homo sapiens [Barbolina 2008]
- alpha-1 microglobulin + H2O -> ?; Homo sapiens [Hwang 2006]
- alpha-2 macroglobulin + H2O -> ?; Homo sapiens [Hwang 2006]
- alpha-2-HS-glycoprotein + H2O -> ?; Homo sapiens [Hwang 2006]
- alpha1-antitrypsin + H2O -> ?; Homo sapiens [Rozanov 2002, Hwang 2006]
- alpha1-proteinase inhibitor + H2O -> ?; Homo sapiens [Arroyo 2007]
- alpha2-macroglobulin + H2O -> ?; Homo sapiens [Arroyo 2007]
- alpha5 integrin + H2O -> ?; Homo sapiens [Arroyo 2007]
- apolipoprotein A-I + H2O -> ?; Homo sapiens [Hwang 2006]
- apolipoprotein A-IV + H2O -> ?; Homo sapiens [Hwang 2006]
- apolipoprotein E + H2O -> ?; Homo sapiens [Hwang 2006]
- apolipoprotein E + H2O -> ? (the 34 kDa apoE protein is initially processed by MMP-14 into fragments with molecular masses of 28, 23, 21, and 11 kDa. The primary MMP-14 cleavage sites are Ala176-Ile177, Pro183-Leu184, Pro202-Leu203, and Gln249-Ile250. The MMP-14-mediated cleavage of apoE is consistent regardless of whether apoE exists in its lipid-bound or lipid-free form. Upon digestion with MMP-14, apoE loses its ability to suppress the platelet-derived growth factor-induced migration of rat vascular smooth muscle cells); Homo sapiens [Park 2008]
- apolipoprotein J + H2O -> ?; Homo sapiens [Hwang 2006]
- betaglycan + H2O -> ?; Homo sapiens [Barbolina 2008]
- brain-specific angiogenesis inhibitor 1 + H2O -> vasculostatin-120 + vasculostatin-40 (the N terminus of BAI1 is cleaved extracellularly to generate a truncated receptor (vasculostatin-120) and a 40000 Da fragment (vasculostatin-40)); Homo sapiens [Cork 2012]
- casein + H2O -> ?; Homo sapiens [Seiki 2003, Will 1996]
- CCN3 + H2O -> CPPQCPGR + DGQIGCVPR + KVEVPGECCEK + KPVMVIGTCTCHTNCPK + ?; Homo sapiens [Butler 2017]
- CCN5 + H2O -> ?; Homo sapiens [Butler 2017]
- CD44 + H2O -> ?; Homo sapiens, Mus musculus [Seiki 2003, Savinov 2005, Arroyo 2007, Itoh 2006a, Barbolina 2008]
- Collagen + H2O -> ?; Homo sapiens [Sithu 2007, Woskowicz 2013]
- collagen I + H2O -> ? (degradation, substrate from rat tail); Homo sapiens [Barbolina 2007]
- collagen I alpha-1 chain + H2O -> ? (overall enzymatic activity is higher on the alpha-2 chain for both MMP-1 and MMP-2. In MMP-2 a marked difference for substrate affinity (higher for the alpha-1 chain) is overwhelmed by an even more marked propensity to cleave the alpha-2 chain); Homo sapiens [Gioia 2010]
- collagen I alpha-2 chain + H2O -> ? (overall enzymatic activity is higher on the alpha-2 chain for both MMP-1 and MMP-2. In MMP-2 a marked difference for substrate affinity (higher for the alpha-1 chain) is overwhelmed by an even more marked propensity to cleave the alpha-2 chain); Homo sapiens [Gioia 2010]
- collagen type I alpha-1 chain + H2O -> ? (the MMP-14 ectodomain preferentially cleaves the alpha-1 chain of collagen type I); Homo sapiens [Gioia 2010]
- collagen type I alpha-2 chain + H2O -> ?; Homo sapiens [Gioia 2010]
- complement component 3 + H2O -> ?; Homo sapiens [Hwang 2006]
- cross-linked fibrin II + H2O -> ? (des-fibrinopeptides A and B, prepared by clotting fibrinogen with thrombin in the presence of factor XIIIa); Homo sapiens [Bini 1999]
- dabcyl-Gly-Gly-Pro-Gln-Gly-Ile-Trp-Gly-Gln-Lys(fluorescein)-Ahx-Cys + H2O -> ?; Homo sapiens [Pahwa 2019]
- dermatan sulfate proteoglycan + H2O -> ?; Homo sapiens [Seiki 2003]
- E-cadherin + H2O -> ?; Homo sapiens [Barbolina 2008]
- E-cadherin + H2O -> ? (MT1-MMP sheds E-cadherin at cell-cell adherens junctions); Homo sapiens [Cao 2008]
- Elastin + H2O -> ?; Homo sapiens [Seiki 2003]
- endoglin + H2O -> soluble endoglin + ? (MMP-14 cleaves membrane-bound endoglin at a site in close proximity to the transmembrane domain between Gly586-Leu-587); Homo sapiens [Hawinkels 2010]
- entactin + H2O -> ?; Homo sapiens [Arroyo 2007]
- epidermal growth factor receptor + H2O -> ? (the enzyme plays a role in transactivation); Homo sapiens [Langlois 2007]
- extracellular matrix metalloproteinase inducer + H2O -> ?; Homo sapiens [Barbolina 2008]
- extracellular matrix metalloproteinase inducer + H2O -> extracellular matrix metalloproteinase inducer fragment + ? (product: 22000 Da in length); Homo sapiens [Egawa 2006]
- F-gelatin + H2O -> ?; Homo sapiens [Woskowicz 2013]
- fibrillin + H2O -> ?; Homo sapiens [Arroyo 2007]
- Fibrin + H2O -> ?; Homo sapiens [Cao 2004, Arroyo 2007, Itoh 2006a]
- Fibrinogen + H2O -> ?; Homo sapiens [Bini 1999, Galvez 2001, Cao 2004, Arroyo 2007]
- Fibrinogen + H2O -> ? (alpha, beta and gamma chains); Homo sapiens [Hwang 2006]
- Fibronectin + H2O -> ?; Homo sapiens [Seiki 2003, Itoh 2006a, Barbolina 2008, Nguyen 2011]
- Fibronectin + H2O -> ? (cell surface active pMMP-2 cDNAs bound to MT1-MMP enhances substrate digestion, cytoplasmic tail of MT1-MMP not required for digestion); Homo sapiens [Cao 2004]
- galectin-3 -> ? (cleaved to the 22 kDa degradation product when exposed to cells expressing membrane-anhored wild type MT1-MMP or the recombinant 50 kDa enzyme form); Homo sapiens [Toth 2005]
- Gelatin + H2O -> ?; Homo sapiens, Sus scrofa, Rattus norvegicus, Mus musculus [Rozanov 2001, Seiki 2003, Will 1996, Cao 2004, Mazzone 2004, Kudo 2007, Arroyo 2007, Alvarado 2008, Cao 2008, Nguyen 2011, Guo 2012, Nishihara 2015, Gaublomme 2014, Cuffaro 2019]

References:
[Buttner 1998] Buttner, F.H.; Hughes, C.E.; Margerie, D.; Lichte, A.; Tschesche, H.; Caterson, B.; Bartnik, E. Membrane type 1 matrix metalloproteinase (MT1-MMP) cleaves the recombinant aggrecan susbtrate rAgg1murt at the æaggrecanase' and the MMP sites. Characterization of MT1-MMP catabolic activities on the interglobular domain of aggrecan (1998), Biochem. J., 333, 159-165.
[Li 1998] Li, H.; Bauzon, D.E.; Xu, X.; Tschesche, H.; Cao, J.; Sang, Q.A. Immunological characterization of cell-surface and soluble forms of membrane type 1 matrix metalloproteinase in human breast cancer cells and in fibroblasts (1998), Mol. Carcinog., 22, 84-94.
[Annabi 2001] Annabi, B.; Lachambre, M.P.; Bousquet-Gagnon, N.; Page, M.; Gingras, D.; Beliveau, R. Localization of membrane-type 1 matrix metalloproteinase in caveolae membrane domains (2001), Biochem. J., 353, 547-553.
[Bini 1999] Bini, A.; Wu, D.; Schnuer, J.; Kudryk, B.J. Characterization of stromelysin 1 (MMP-3), matrilysin (MMP-7), and membrane type 1 matrix metalloproteinase (MT1-MMP) derived fibrin(ogen) fragments D-dimer and D-like monomer: NH2-terminal sequences of late-stage digest fragments (1999), Biochemistry, 38, 13928-13936.
[Endo 2003] Endo, K.; Takino, T.; Miyamori, H.; Kinsen, H.; Yoshizaki, T.; Furukawa, M.; Sato, H. Cleavage of syndecan-1 by membrane-type matrix metalloproteinase-1 stimulates cell migration (2003), J. Biol. Chem., 278, 40764-40770.
[Galvez 2001] Galvez, B.G.; Matias-Roman, S.; Albar, J.P.; Sanchez-Madrid, F.; Arroyo, A.G. Membrane type 1-matrix metalloproteinase is activated during migration of human endothelial cells and modulates endothelial motility and matrix remodeling (2001), J. Biol. Chem., 276, 37491-37500.
[Jiang 2001] Jiang, A.; Lehti, K.; Wang, X.; Weiss, S.J.; Keski-Oja, J.; Pei, D. Regulation of membrane-type matrix metalloproteinase 1 activity by dynamin-mediated endocytosis (2001), Proc. Natl. Acad. Sci. USA, 98, 13693-13698.
[Koo 2002] Koo, H.M.; Kim, J.H.; Hwang, I.K.; Lee, S.J.; Kim, T.H.; Rhee, K.H.; Lee, S.T. Refolding of the catalytic and hinge domains of human MT1-MMP expressed in Escherichia coli and its characterization (2002), Mol. Cell, 13, 118-124.
[Lohi 1996] Lohi, J.; Lehti, K.; Westermarck, J.; Kahari, V.M.; Keski-Oja, J. Regulation of membrane-type matrix metalloproteinase-1 expression by growth factors and phorbol 12-myristate 13-acetate (1996), Eur. J. Biochem., 239, 239-247.
[Pei 1996] Pei, D.; Weiss, S.J. Transmembrane-deletion mutants of the membrane-type matrix metalloproteinase-1 process progelatinase A and express intrinsic matrix-degrading activity (1996), J. Biol. Chem., 271, 9135-9140.
[Roderfeld 2000] Roderfeld, M.; Buttner, F.H.; Bartnik, E.; Tschesche, H. Expression of human membrane type 1 matrix metalloproteinase in Pichia pastoris (2000), Protein Expr. Purif., 19, 369-374.
[Rozanov 2001] Rozanov, D.V.; Deryugina, E.I.; Ratnikov, B.I.; Monosov, E.Z.; Marchenko, G.N.; Quigley, J.P.; Strongin, A.Y. Mutation analysis of membrane type-1 matrix metalloproteinase (MT1-MMP). The role of the cytoplasmic tail Cys574, the active site Glu240, and furin cleavage motifs in oligomerization, processing, and self-proteolysis of MT1-MMP expressed in breast carcinoma cells (2001), J. Biol. Chem., 276, 25705-25714.
[Rozanov 2002] Rozanov, D.V.; Ghebrehiwet, B.; Postnova, T.I.; Eichinger, A.; Deryugina, E.I.; Strongin, A.Y. The hemopexin-like C-terminal domain of membrane type 1 matrix metalloproteinase regulates proteolysis of a multifunctional protein, gC1qR (2002), J. Biol. Chem., 277, 9318-9325.
[Seiki 2003] Seiki, M. Membrane-type 1 matrix metalloproteinase: a key enzyme for tumor invasion (2003), Cancer Lett., 194, 1-11.
[Shofuda 2001] Shofuda, K.I.; Hasenstab, D.; Kenagy, R.D.; Shofuda, T.; Li, Z.Y.; Lieber, A.; Clowes, A.W. Membrane-type matrix metalloproteinase-1 and -3 activity in primate smooth muscle cells (2001), FASEB J., 15, 2010-2012.
[Uekita 2001] Uekita, T.; Itoh, Y.; Yana, I.; Ohno, H.; Seiki, M. Cytoplasmic tail-dependent internalization of membrane-type 1 matrix metalloproteinase is important for its invasion-promoting activity (2001), J. Cell Biol., 155, 1345-1356.
[Will 1996] Will, H.; Atkinson, S.J.; Butler, G.S.; Smith, B.; Murphy, G. The soluble catalytic domain of membrane type 1 matrix metalloproteinase cleaves the propeptide of progelatinase A and initiates autoproteolytic activation. Regulation by TIMP-2 and TIMP-3 (1996), J. Biol. Chem., 271, 17119-17123.
[Lee 2003] Lee, M.H.; Rapti, M.; Murphy, G. Unveiling the surface epitopes that render tissue inhibitor of metalloproteinase-1 inactive against membrane type 1-matrix metalloproteinase (2003), J. Biol. Chem., 278, 40224-40230.
[Rozanov 2003] Rozanov, D.V.; Strongin, A.Y. Membrane Type-1 Matrix metalloproteinase functions as a proprotein self-convertase (2003), J. Biol. Chem., 278, 8257-8260.
[Hurst 2004] Hurst, D.R.; Schwartz, M.A.; Ghaffari, M.A.; Jin, Y.; Tschesche, H.; Fields, G.B.; Sang, Q.A. Catalytic- and ecto-domains of membrane type 1-matrix metalloproteinase have similar inhibition profiles but distinct endopeptidase activities (2004), Biochem. J., 377, 775-779.
[Toth 2005] Toth, M.; Osenkowski, P.; Hesek, D.; Brown, S.; Meroueh, S.; Sakr, W.; Mobashery, S.; Fridman, R. Cleavage at the stem region releases an active ectodomain of the membrane type 1 matrix metalloproteinase (2005), Biochem. J., 387, 497-506.
[Hurst 2005] Hurst, D.R.; Schwartz, M.A.; Jin, Y.; Ghaffari, M.A.; Kozarekar, P.; Cao, J.; Sang, Q.X. Inhibition of enzyme activity of and cell-mediated substrate cleavage by membrane type 1 matrix metalloproteinase by newly developed mercaptosulphide inhibitors (2005), Biochem. J., 392, 527-536.
[Minond 2004] Minond, D.; Lauer-Fields, J.L.; Nagase, H.; Fields, G.B. Matrix metalloproteinase triple-helical peptidase activities are differentially regulated by substrate stability (2004), Biochemistry, 43, 11474-11481.
[Cao 2004] Cao, J.; Kozarekar, P.; Pavlaki, M.; Chiarelli, C.; Bahou, W.F.; Zucker, S. Distinct roles for the catalytic and hemopexin domains of membrane type 1-matrix metalloproteinase in substrate degradation and cell migration (2004), J. Biol. Chem., 279, 14129-14139.
[Savinov 2005] Savinov, A.Y.; Rozanov, D.V.; Golubkov, V.S.; Wong, F.S.; Strongin, A.Y. Inhibition of membrane type-1 matrix metalloproteinase by cancer drugs interferes with the homing of diabetogenic T cells into the pancreas (2005), J. Biol. Chem., 280, 27755-27758.
[Mazzone 2004] Mazzone, M.; Baldassarre, M.; Beznoussenko, G.; Giacchetti, G.; Cao, J.; Zucker, S.; Luini, A.; Buccione, R. Intracellular processing and activation of membrane type 1 matrix metalloprotease depends on its partitioning into lipid domains (2004), J. Cell Sci., 117, 6275-6287.
[Hwang 2006] Hwang, H.J.; Park, H.J.; Chung, H.J.; Min, H.Y.; Park, E.J.; Hong, J.Y.; Lee, S.K. Inhibitory effects of caffeic acid phenethyl ester on cancer cell metastasis mediated by the down-regulation of matrix metalloproteinase expression in human HT1080 fibrosarcoma cells (2006), J. Nutr. Biochem., 17, 356-362.
[Deschamps 2008] Deschamps, A.M.; Zavadzkas, J.; Murphy, R.L.; Koval, C.N.; McLean, J.E.; Jeffords, L.; Saunders, S.M.; Sheats, N.J.; Stroud, R.E.; Spinale, F.G. Interruption of endothelin signaling modifies membrane type 1 matrix metalloproteinase activity during ischemia and reperfusion (2008), Am. J. Physiol. Heart Circ. Physiol., 294, H875-H883.
[Kudo 2007] Kudo, T.; Takino, T.; Miyamori, H.; Thompson, E.W.; Sato, H. Substrate choice of membrane-type 1 matrix metalloproteinase is dictated by tissue inhibitor of metalloproteinase-2 levels (2007), Cancer Sci., 98, 563-568.
[Arroyo 2007] Arroyo, A.G.; Genis, L.; Gonzalo, P.; Matias-Roman, S.; Pollan, A.; Galvez, B.G. Matrix metalloproteinases: new routes to the use of MT1-MMP as a therapeutic target in angiogenesis-related disease (2007), Curr. Pharm. Des., 13, 1787-1802.
[Alvarado 2008] Alvarado, J.; del Castillo, J.R.; Thomas, L.E. Modulation of membrane type 1 matrix metalloproteinase by LPS and gamma interferon bound to extracellular matrix in intestinal crypt cells (2008), Cytokine, 41, 155-161.
[Itoh 2006a] Itoh, Y. MT1-MMP: a key regulator of cell migration in tissue (2006), IUBMB Life, 58, 589-596.
[Egawa 2006] Egawa, N.; Koshikawa, N.; Tomari, T.; Nabeshima, K.; Isobe, T.; Seiki, M. Membrane type 1 matrix metalloproteinase (MT1-MMP/MMP-14) cleaves and releases a 22-kDa extracellular matrix metalloproteinase inducer (EMMPRIN) fragment from tumor cells (2006), J. Biol. Chem., 281, 37576-37585.
[Sithu 2007] Sithu, S.D.; English, W.R.; Olson, P.; Krubasik, D.; Baker, A.H.; Murphy, G.; D'Souza, S.E. Membrane-type 1-matrix metalloproteinase regulates intracellular adhesion molecule-1 (ICAM-1)-mediated monocyte transmigration (2007), J. Biol. Chem., 282, 25010-25019.
[Cao 2008] Cao, J.; Chiarelli, C.; Richman, O.; Zarrabi, K.; Kozarekar, P.; Zucker, S. Membrane type 1 matrix metalloproteinase induces epithelial-to-mesenchymal transition in prostate cancer (2008), J. Biol. Chem., 283, 6232-6240.
[Langlois 2007] Langlois, S.; Nyalendo, C.; Di Tomasso, G.; Labrecque, L.; Roghi, C.; Murphy, G.; Gingras, D.; Beliveau, R. Membrane-type 1 matrix metalloproteinase stimulates cell migration through epidermal growth factor receptor transactivation (2007), Mol. Cancer Res., 5, 569-583.
[Barbolina 2008] Barbolina, M.V.; Stack, M.S. Membrane type 1-matrix metalloproteinase: substrate diversity in pericellular proteolysis (2008), Semin. Cell Dev. Biol., 19, 24-33.
[Zhang 2006] Zhang, W.; Matrisian, L.M.; Holmbeck, K.; Vick, C.C.; Rosenthal, E.L. Fibroblast-derived MT1-MMP promotes tumor progression in vitro and in vivo (2006), BMC Cancer, 6, 52.
[Barbolina 2007] Barbolina, M.V.; Adley, B.P.; Ariztia, E.V.; Liu, Y.; Stack, M.S. Microenvironmental regulation of membrane type 1 matrix metalloproteinase activity in ovarian carcinoma cells via collagen-induced EGR1 expression (2007), J. Biol. Chem., 282, 4924-4931.
[Schram 2008] Schram, K.; Wong, M.M.; Palanivel, R.; No, E.K.; Dixon, I.M.; Sweeney, G. Increased expression and cell surface localization of MT1-MMP plays a role in stimulation of MMP-2 activity by leptin in neonatal rat cardiac myofibroblasts (2008), J. Mol. Cell. Cardiol., 44, 874-881.
[Park 2008] Park, J.H.; Park, S.M.; Park, S.H.; Cho, K.H.; Lee, S.T. Cleavage and functional loss of human apolipoprotein E by digestion of matrix metalloproteinase-14 (2008), Proteomics, 8, 2926-2935.
[Sato 2010] Sato, H.; Takino, T. Coordinate action of membrane-type matrix metalloproteinase -1 (MT1-MMP) and MMP-2 enhances pericellular proteolysis and invasion (2010), Cancer Sci., 101, 843-847.
[Niiya 2009] Niiya, D.; Egawa, N.; Sakamoto, T.; Kikkawa, Y.; Shinkawa, T.; Isobe, T.; Koshikawa, N.; Seiki, M. Identification and characterization of Lutheran blood group glycoprotein as a new substrate of membrane-type 1 matrix metalloproteinase 1 (MT1-MMP): a systemic whole cell analysis of MT1-MMP-associating proteins in A431 cells (2009), J. Biol. Chem., 284, 27360-27369.
[Kaner 2009] Kaner, R.J.; Santiago, F.; Crystal, R.G. Up-regulation of alveolar macrophage matrix metalloproteinases in HIV1(+) smokers with early emphysema (2009), J. Leukoc. Biol., 86, 913-922.
[Chiu 2009] Chiu, H.C.; Lu, Y.T.; Chin, Y.T.; Tu, H.P.; Chiang, C.Y.; Gau, C.H.; Nieh, S.; Fu, E. Cyclosporine A inhibits the expression of membrane type-I matrix metalloproteinase in gingiva (2009), J. Periodontal Res., 44, 338-347.
[Crispi 2009] Crispi, S.; Calogero, R.A.; Santini, M.; Mellone, P.; Vincenzi, B.; Citro, G.; Vicidomini, G.; Fasano, S.; Meccariello, R.; Cobellis, G.; Menegozzo, S.; Pierantoni, R.; Facciolo, F.; Baldi, A.; Menegozzo, M. Global gene expression profiling of human pleural mesotheliomas: identification of matrix metalloproteinase 14 (MMP-14) as potential tumour target (2009), PLoS ONE, 4, e7016.
[Itoh 2001] Itoh, Y.; Takamura, A.; Ito, N.; Maru, Y.; Sato, H.; Suenaga, N.; Aoki, T.; Seiki, M. Homophilic complex formation of MT1-MMP facilitates proMMP-2 activation on the cell surface and promotes tumor cell invasion (2001), EMBO J., 20, 4782-4793.
[Gioia 2010] Gioia, M.; Fasciglione, G.F.; Monaco, S.; Iundusi, R.; Sbardella, D.; Marini, S.; Tarantino, U.; Coletta, M. pH dependence of the enzymatic processing of collagen I by MMP-1 (fibroblast collagenase), MMP-2 (gelatinase A), and MMP-14 ectodomain (2010), J. Biol. Inorg. Chem., 15, 1219-1232.
[Hawinkels 2010] Hawinkels, L.J.; Kuiper, P.; Wiercinska, E.; Verspaget, H.W.; Liu, Z.; Pardali, E.; Sier, C.F.; ten Dijke, P. Matrix metalloproteinase-14 (MT1-MMP)-mediated endoglin shedding inhibits tumor angiogenesis (2010), Cancer Res., 70, 4141-4150.
[Nguyen 2011] Nguyen, H.L.; Zucker, S.; Zarrabi, K.; Kadam, P.; Schmidt, C.; Cao, J. Oxidative stress and prostate cancer progression are elicited by membrane-type 1 matrix metalloproteinase (2011), Mol. Cancer Res., 9, 1305-1318.
[Cork 2012] Cork, S.M.; Kaur, B.; Devi, N.S.; Cooper, L.; Saltz, J.H.; Sandberg, E.M.; Kaluz, S.; Van Meir, E.G. A proprotein convertase/MMP-14 proteolytic cascade releases a novel 40 kDa vasculostatin from tumor suppressor BAI1 (2012), Oncogene, 31, 5144-5152.
[Ogata 2014] Ogata, H.; Decaneto, E.; Grossman, M.; Havenith, M.; Sagi, I.; Lubitz, W.; Knipp, M. Crystallization and preliminary X-ray crystallographic analysis of the catalytic domain of membrane type 1 matrix metalloproteinase (2014), Acta Crystallogr. Sect. F, 70, 232-235.
[Domoto 2012] Domoto, T.; Takino, T.; Guo, L.; Sato, H. Cleavage of hepatocyte growth factor activator inhibitor-1 by membrane-type MMP-1 activates matriptase (2012), Cancer Sci., 103, 448-454.
[Guo 2012] Guo, L.; Takino, T.; Endo, Y.; Domoto, T.; Sato, H. Shedding of kidney injury molecule-1 by membrane-type 1 matrix metalloproteinase (2012), J. Biochem., 152, 425-432.
[Woskowicz 2013] Woskowicz, A.M.; Weaver, S.A.; Shitomi, Y.; Ito, N.; Itoh, Y. MT-LOOP-dependent localization of membrane type I matrix metalloproteinase (MT1-MMP) to the cell adhesion complexes promotes cancer cell invasion (2013), J. Biol. Chem., 288, 35126-35137.
[Birukawa 2014] Birukawa, N.; Murase, K.; Sato, Y.; Kosaka, A.; Yoneda, A.; Nishita, H.; Fujita, R.; Nishimura, M.; Ninomiya, T.; Kajiwara, K.; Miyazaki, M.; Nakashima, Y.; Ota, S.; Murakami, Y.; Tanaka, Y.; Minomi, K.; Tamura, Y.; Niitsu, Y. Activated hepatic stellate cells are dependent on self-collagen, cleaved by membrane type 1 matrix metalloproteinase for their growth (2014), J. Biol. Chem., 289, 20209-20221.
[Ma 2014] Ma, J.; Tang, X.; Wong, P.; Jacobs, B.; Borden, E.C.; Bedogni, B. Noncanonical activation of Notch1 protein by membrane type 1 matrix metalloproteinase (MT1-MMP) controls melanoma cell proliferation (2014), J. Biol. Chem., 289, 8442-8449.
[Nishihara 2015] Nishihara, T.; Remacle, A.; Angert, M.; Shubayev, I.; Shiryaev, S.; Liu, H.; Dolkas, J.; Chernov, A.; Strongin, A.; Shubayev, V. Matrix metalloproteinase-14 both sheds cell surface neuronal glial antigen 2 (NG2) proteoglycan on macrophages and governs the response to peripheral nerve injury (2015), J. Biol. Chem., 290, 3693-3707.
[Tassone 2015] Tassone, E.; Valacca, C.; Mignatti, P. Membrane-type 1 matrix metalloproteinase downregulates fibroblast growth factor-2 binding to the cell surface and intracellular signaling (2015), J. Cell. Physiol., 230, 366-377.
[Sathyamoorthy 2015] Sathyamoorthy, T.; Tezera, L.B.; Walker, N.F.; Brilha, S.; Saraiva, L.; Mauri, F.A.; Wilkinson, R.J.; Friedland, J.S.; Elkington, P.T. Membrane type 1 matrix metalloproteinase regulates monocyte migration and collagen destruction in tuberculosis (2015), J. Immunol., 195, 882-889.
[Gaublomme 2014] Gaublomme, D.; Buyens, T.; De Groef, L.; Stakenborg, M.; Janssens, E.; Ingvarsen, S.; Porse, A.; Behrendt, N.; Moons, L. Matrix metalloproteinase 2 and membrane type 1 matrix metalloproteinase co-regulate axonal outgrowth of mouse retinal ganglion cells (2014), J. Neurochem., 129, 966-979.
[Assent 2015] Assent, D.; Bourgot, I.; Hennuy, B.; Geurts, P.; Noël, A.; Foidart, J.; Maquoi, E. A Membrane-type-1 matrix metalloproteinase (MT1-MMP) - discoidin domain receptor 1 axis regulates collagen-induced apoptosis in breast cancer cells (2015), PLoS ONE, 10, e116006.
[Li 2019] Li, X.; Ma, Z.; Wang, H.; Ren, L.; Zhang, D.; Liang, W.; Zhang, G.; Zhang, J.; Yu, D.; Fang, X. Screening, identification, and characterization of an affinity peptide specific to MT1-MMP and its application in tumor imaging (2019), Bioconjug. Chem., 30, 1507-1517 .
[Cuffaro 2019] Cuffaro, D.; Nuti, E.; Gifford, V.; Ito, N.; Camodeca, C.; Tuccinardi, T.; Nencetti, S.; Orlandini, E.; Itoh, Y.; Rossello, A. Design, synthesis and biological evaluation of bifunctional inhibitors of membrane type 1 matrix metalloproteinase (MT1-MMP) (2019), Bioorg. Med. Chem., 27, 196-207 .
[Decaneto 2015] Decaneto, E.; Suladze, S.; Rosin, C.; Havenith, M.; Lubitz, W.; Winter, R. Pressure and temperature effects on the activity and structure of the catalytic domain of human MT1-MMP (2015), Biophys. J., 109, 2371-2381 .
[Pahwa 2019] Pahwa, S.; Bhowmick, M.; Amar, S.; Cao, J.; Strongin, A.Y.; Fridman, R.; Weiss, S.J.; Fields, G.B. Characterization and regulation of MT1-MMP cell surface-associated activity (2019), Chem. Biol. Drug Des., 93, 1251-1264 .
[de Vos 2018] de Vos, I.J.; Tao, E.Y.; Ming Ong, S.L.; Goggi, J.L.; Scerri, T.; Wilson, G.R.; Low, C.G.M.; Wong, A.S.W.; Grussu, D.; Stegmann, A.P.A.; van Geel, M.; Janssen, R.; Amor, D.J.; Bahlo, M.; Dunn, N.R.; Carney, T.J.; Lockhart, P.J.; Coull, B.J.; van Steensel, M.A.M. Functional analysis of a hypomorphic allele shows that MMP14 catalytic activity is the prime determinant of the Winchester syndrome phenotype (2018), Hum. Mol. Genet., 27, 2775-2788 .
[Fan 2016] Fan, L.; Liu, L.; Zhu, C.; Zhu, Q.; Lu, S.; Liu, P. MT1-MMP inhibits the activity of Bst-2 via their cytoplasmic domains dependent interaction (2016), Int. J. Mol. Sci., 17, 818 .
[Majkowska 2017] Majkowska, I.; Shitomi, Y.; Ito, N.; Gray, N.S.; Itoh, Y. Discoidin domain receptor 2 mediates collagen-induced activation of membrane-type 1 matrix metalloproteinase in human fibroblasts (2017), J. Biol. Chem., 292, 6633-6643 .
[Sakr 2018] Sakr, M.; Li, X.-Y.; Sabeh, F.; Feinberg, T.Y.; Tesmer, J.J.G.; Tang, Y.; Weiss, S.J. Tracking the Cartoon mouse phenotype hemopexin domain-dependent regulation of MT1-MMP pericellular collagenolytic activity (2018), J. Biol. Chem., 293, 8113-8127 .
[Ikonomidis 2017] Ikonomidis, J.S.; Nadeau, E.K.; Akerman, A.W.; Stroud, R.E ; Mukherjee, R.; Jones, J.A. Regulation of membrane type-1 matrix metalloproteinase activity and intracellular localization in clinical thoracic aortic aneurysms (2017), J. Thorac. Cardiovasc. Surg., 153, 537-546 .
[Butler 2017] Butler, G.S.; Connor, A.R.; Sounni, N. E.; Eckhard, U.; Morrison, C.J.; Noel, A.; Overall, C.M. Degradomic and yeast 2-hybrid inactive catalytic domain substrate trapping identifies new membrane-type 1 matrix metalloproteinase (MMP14) substrates CCN3 (Nov) and CCN5 (WISP2) (2017), Matrix Biol., 59, 23-38 .
[Decaneto 2017] Decaneto, E.; Vasilevskaya, T.; Kutin, Y.; Ogata, H.; Grossman, M.; Sagi, I.; Havenith, M.; Lubitz, W.; Thiel, W.; Cox, N. Solvent water interactions within the active site of the membrane type I matrix metalloproteinase (2017), Phys. Chem. Chem. Phys., 19, 30316-30331 .
[Cerofolini 2016] Cerofolini, L.; Amar, S.; Lauer, J.L.; Martelli, T.; Fragai, M.; Luchinat, C.; Fields, G.B. Bilayer membrane modulation of membrane type 1 matrix metalloproteinase (MT1-MMP) structure and proteolytic activity (2016), Sci. Rep., 6, 29511 .